Reelin-Disabled-1 signaling in neuronal migration: Splicing takes the stage
Reelin-Disabled-1 signaling in neuronal migration: Splicing takes the stage. Zhihua Gao, et al. Cell Mol Life Sci. ;70(13):2319-2329. PMC4457513, F2

Binding of Reelin to its receptors, VLDLR and ApoER2, induces SFK activation and Dab1 tyrosine phosphorylation. Phosphorylated Dab1 acts as a hub to recruit different downstream SH2 domain-containing proteins including Crk, Nckβ, p85 (PI3K) and SOCS. Dab1-Crk interaction activates the downstream C3G-Rap1 pathway. Activated Rap1 then regulates the membrane distribution of N-cadherin. Recruitment of Nckβ to Dab1 is likely involved in actin remodeling through p130Cas. The association of PI3K p85 subunit with Dab1 activates the PI3K-Akt pathway, which in turn modulates the phosphorylation of microtubule binding proteins, tau and MAP1B, leading to microtubule remodeling. Activation of PI3K-Akt may engage LIMK1 and n-cofilin, resulting in stabilization of actin polymerization. In contrast, Dab1-SOCS association down-regulates Reelin signaling by degrading phosphorylated Dab1 through the ubiquitin proteasome system, resulting in termination of Reelin signaling. The interaction between tyrosine-phosphorylated Dab1 and Lis1 also causes microtubule remodeling. Reelin-Dab1 signaling and LKB-STRAD-Stk25 play opposing roles in regulating the rearrangement of the Golgi apparatus and neuronal polarity.

Automatic matches of the figure's words to Homo sapiens gene names (unchecked): CDH2, VLDLR, DAB1, STK25, CRK, CUL5, LIMK1, GSK3B, MAP1B, CDC42
